# Corifollitropin alfa (INN/USAN)
KEGG drug D08895
Also called: Elonva (TN)

Properties:
  Type: Peptide
  Sequence: (alpha-subunit) APDVQDCPEC TLQENPFFSQ PGAPILQCMG CCFSRAYPTP LRSKKTMLVQ KNVTSESTCC VAKSYNRVTV MGGFKVENHT ACHCSTCYYH KS (beta-subunit) NSCELTNITI AIEKEECRFC ISINTTWCAG YCYTRDLVYK DPARPKIQKT CTFKELVYET VRVPGCAHHA DSLYTYPVAT QCHCGKCDSD STDCTVRGLG PSYCSFGEMK ESSSSKAPPP SLPSPSRLPG PSDTPILPQ

Efficacy:
  Follicle stimulating hormone receptor agonist

Targets:
  FSHR

Pathways of the targets:
  Neuroactive ligand-receptor interaction (hsa04080)
  Ovarian steroidogenesis (hsa04913)

Classification:
  Anatomical Therapeutic Chemical (ATC) classification > G GENITO URINARY SYSTEM AND SEX HORMONES > G03 SEX HORMONES AND MODULATORS OF THE GENITAL SYSTEM > G03G GONADOTROPINS AND OTHER OVULATION STIMULANTS > G03GA Gonadotropins > G03GA09 Corifollitropin alfa
  Target-based classification of drugs > G Protein-coupled receptors > Rhodopsin family > Follicle stimulating hormone > FSHR
  New drug approvals in Europe [br08329.html] > European public assessment reports (EPAR) authorised medicine

Comment:
  ATC code: G03GA09

Cross-references:
  CAS: 195962-23-3
  PubChem: 96025578
